MNXR206765: reaction in the MetaNetX namespace

Reaction: trans-urocanate + glutathione = S-[2-carboxy-1-(1H-imidazol-4-yl)ethyl]glutathione
Mass and charge balanced.

The same reaction in each source database:
- VMH RE3631C: Reduced glutathione + Urocanate => S-[2-carboxy-1-(1H-imidazol-4-yl)ethyl]glutathione
